MACROH2A1: pathway-derived functional interactions
Reactome functional interaction network. Organism: Homo sapiens.

MACROH2A1 is acted on by [expression control] E2F1, PAX5.
MACROH2A1 is functionally linked, without direction, to [same complex, shared input] ATF2, JUND.